a 2,3-diacyl-sn-glycerol + an acyl-CoA = a triacyl-sn-glycerol + CoA
Rhea reaction RHEA:39839

Left side:
- a 2,3-diacyl-sn-glycerol [2,3-diacyl-sn-glycerol]: CHEBI:75524; formula C5H6O5R2, charge 0; SMILES [1*]C(=O)OC[C@@H](CO)OC([2*])=O
- an acyl-CoA [acyl-CoA(4−)]: CHEBI:58342; formula C22H31N7O17P3SR, charge -4; SMILES [1*]C(=O)SCCNC(=O)CCNC(=O)[C@H](O)C(C)(C)COP(=O)([O-])OP(=O)([O-])OC[C@H]1O[C@@H](n2cnc3c(N)ncnc32)[C@H](O)[C@@H]1OP(=O)([O-])[O-]
Right side:
- a triacyl-sn-glycerol [triacyl-sn-glycerol]: CHEBI:64615; formula C6H5O6R3, charge 0; SMILES [1*]C(=O)OC[C@H](COC([3*])=O)OC([2*])=O
- CoA [coenzyme A(4−)]: CHEBI:57287; formula C21H32N7O16P3S, charge -4; SMILES CC(C)(COP(=O)([O-])OP(=O)([O-])OC[C@H]1O[C@@H](n2cnc3c(N)ncnc32)[C@H](O)[C@@H]1OP(=O)([O-])[O-])[C@@H](O)C(=O)NCCC(=O)NCCS
Reaction SMILES (left to right): [1*]C(=O)OC[C@@H](CO)OC([2*])=O.[1*]C(=O)SCCNC(=O)CCNC(=O)[C@H](O)C(C)(C)COP(=O)([O-])OP(=O)([O-])OC[C@H]1O[C@@H](N2C=NC3=C2N=CN=C3N)[C@H](O)[C@@H]1OP(=O)([O-])[O-]>>[1*]C(=O)OC[C@H](COC([3*])=O)OC([2*])=O.CC(C)(COP(=O)([O-])OP(=O)([O-])OC[C@H]1O[C@@H](N2C=NC3=C2N=CN=C3N)[C@H](O)[C@@H]1OP(=O)([O-])[O-])[C@@H](O)C(=O)NCCC(=O)NCCS
Status: approved, chemically balanced.

Literature: PMID:23066022
